MNXR143176: Inositol phosphorylceramide synthase ceramide 1 24C (yeast specific)

Reaction: 1 2 Diacylglycerol (yeast specific) + Inositol phosphorylceramide ceramide 1 24C (yeast specific) = Phosphatidyl 1D myo inositol (yeast specific) + 100 Ceramide 1 Sphinganinen C240
Not balanced or not checked.

The same reaction in each source database:
- BiGG IPCS124_SC (Inositol phosphorylceramide synthase ceramide 1 24C (yeast specific)): 0.01 1 2 Diacylglycerol  yeast specific C3540H6644O500 + 0.01 Inositol phosphorylceramide  ceramide 1  24C   yeast specific C4800H9500N100O1100P100 = Ceramide 1  Sphinganinen C240  C42H85NO3 + 0.01 Phosphatidyl 1D myo inositol  yeast specific C4140H7644O1300P100
